MNXR97852: Enoyl-[acyl-carrier-protein] reductase (NADPH) (n-C14:0)

Reaction: NADP(+) (MNXM5) + myristoyl-[acyl-carrier protein] (MNXM728548) = Trans-Tetradec-2-enoyl-[acyl-carrier protein] (MNXM728721) + NADPH (MNXM738702)
Not balanced or not checked.
Compounds:
- NADP(+) (MNXM5; chebi:58349), C21H25N7O17P3, charge -3, SMILES NC(=O)C1=CC=C[N+]([C@@H]2O[C@H](COP(=O)([O-])OP(=O)([O-])OC[C@H]3O[C@@H](N4C=NC5=C4N=CN=C5N)[C@H](OP(=O)([O-])[O-])[C@@H]3O)[C@@H](O)[C@H]2O)=C1
- myristoyl-[acyl-carrier protein] (MNXM728548; chebi:50651), C14H27OS*, charge 0, SMILES [*]SC(=O)CCCCCCCCCCCCC
- Trans-Tetradec-2-enoyl-[acyl-carrier protein] (MNXM728721; biggM:tmrs2eACP), C25H45N2O8PS*, charge -1, SMILES [*]OP(=O)([O-])OCC(C)(C)C(O)C(=O)NCCC(=O)NCCSC(=O)C=CCCCCCCCCCCC
- NADPH (MNXM738702; chebi:57783), C21H26N7O17P3, charge -4, SMILES NC(=O)C1=CN([C@@H]2O[C@H](COP(=O)([O-])OP(=O)([O-])OC[C@H]3O[C@@H](N4C=NC5=C4N=CN=C5N)[C@H](OP(=O)([O-])[O-])[C@@H]3O)[C@@H](O)[C@H]2O)C=CC1
EC numbers: 2.3.1.86 (fatty-acyl-CoA synthase system)

The same reaction in each source database:
- BiGG EAR140y (Enoyl-[acyl-carrier-protein] reductase (NADPH) (n-C14:0)): Myristoyl-ACP (n-C14:0ACP) + Nicotinamide adenine dinucleotide phosphate = H+ + Nicotinamide adenine dinucleotide phosphate - reduced + Trans-Tetradec-2-enoyl-[acyl-carrier protein]
- BiGG EAR140y_1 (Enoyl-[acyl-carrier-protein] reductase (NADPH) (n-C14:0)): Myristoyl-ACP (n-C14:0ACP) + Nicotinamide adenine dinucleotide phosphate = H+ + Nicotinamide adenine dinucleotide phosphate - reduced + Trans-Tetradec-2-enoyl-[acyl-carrier protein]
